Dynamics of killer T cell inflation in viral infections (CellML model, repository ModelEngineering/ExplorerSB)

Publication: PMID 17251133

This CellML model represents the second model in the original paper (this builds on the first 'core' model describing the basic dynamics of the cytotoxic T lymphocyte (CTL) infection by including a description of the CTL response to the virus infection). The model runs in OpenCell to recreate the results in the published paper. The units have been checked and they are consistent. The model also runs in COR but due to the long duration of the simulation is not ideal for use in COR.
ABSTRACT: Upon acute viral infection, a typical cytotoxic T lymphocyte (CTL) response is characterized by a phase of expansion and contraction after which it settles at a relatively stable memory level. Recently, experimental data from mice infected with murine cytomegalovirus (MCMV) showed different and unusual dynamics. After acute infection had resolved, some antigen specific CTL started to expand over time despite the fact that no replicative virus was detectable. This phenomenon has been termed as "CTL memory inflation". In order to examine the dynamics of this system further, we developed a mathematical model analysing the impact of innate and adaptive immune responses. According to this model, a potentially important contributor to CTL inflation is competition between the specific CTL response and an innate natural killer (NK) cell response. Inflation occurs most readily if the NK cell response is more efficient than the CTL at reducing virus load during acute infection, but thereafter maintains a chronic virus load which is sufficient to induce CTL proliferation. The model further suggests that weaker NK cell mediated protection can correlate with more pronounced CTL inflation dynamics over time. We present experimental data from mice infected with MCMV which are consistent with the theoretical predictions. This model provides valuable information and may help to explain the inflation of CMV specific CD8+T cells seen in humans as they age.
The original paper reference is cited below:
Dynamics of killer T cell inflation in viral infections, Dominik Wodarz, Sophie Sierro and Paul Klenerman, 2007, Journal of the Royal Society, Interface, volume 4, issue 14, 533-543. PubMed ID: 17251133

Component x
  values: x = 1
  d(x)/dtime = lambda - (d * x + beta * x * v + gamma * x * v)
Component y0
  values: y0 = 0
  d(y0)/dtime = beta * x * v - (a0 * y0 + eta * y0 + pa * y0 * za) + phi * L
Component y1
  values: y1 = 0
  d(y1)/dtime = eta * y0 - (a1 * y1 + pa * y1 * za)
Component L
  values: L = 0
  d(L)/dtime = gamma * x * v - (phi * L + d * L)
Component v
  values: v = 1
  d(v)/dtime = k * y1 - u * v
Component m_8
  values: m_8 = 0
  d(m_8)/dtime = 2 * r * m_7 - r * m_8
Component m_7
  values: m_7 = 0
  d(m_7)/dtime = 2 * r * m_6 - r * m_7
Component m_6
  values: m_6 = 0
  d(m_6)/dtime = 2 * r * m_5 - r * m_6
Component m_5
  values: m_5 = 0
  d(m_5)/dtime = 2 * r * m_4 - r * m_5
Component m_4
  values: m_4 = 0
  d(m_4)/dtime = 2 * r * m_3 - r * m_4
Component m_3
  values: m_3 = 0
  d(m_3)/dtime = 2 * r * m_2 - r * m_3
Component m_2
  values: m_2 = 0
  d(m_2)/dtime = 2 * r * m_1 - r * m_2
Component m_1
  values: m_1 = 0
  d(m_1)/dtime = 2 * r * m_0 - r * m_1
Component m_0
  values: m_0 = 1
  d(m_0)/dtime = (-r) * m_0
Component za
  values: za = 1
  d(za)/dtime = alpha * m_8 + ca * (y0 + y1) * za - ba * za
  log_za = log10(za)
Component R0
  R0 = lambda * eta / (d * a1 * (a0 + eta)) * (beta + gamma * phi / (phi + d))
Component model_parameters
  values: a0 = 0.1 first order rate constant, a1 = 0.2 first order rate constant, k = 1 first order rate constant, u = 1 first order rate constant, lambda = 10 first order rate constant, d = 0.1 first order rate constant, beta = 0.1 first order rate constant, gamma = 0.5 first order rate constant, alpha = 0.2 first order rate constant, phi = 0.1 first order rate constant, eta = 0.01 first order rate constant, pa = 1e-06 first order rate constant, ca = 15.5 first order rate constant, r = 1 first order rate constant, ba = 0.1 first order rate constant